Curated chemical-gene interactions, Comparative Toxicogenomics Database
Organism: Mytilus galloprovincialis

The compound results in decreased expression of mRNA:
- AADAT, ABAT, ABCC12, ABCC5, ACTA1, ACTB, AKR1E2, ALPL, ATF7IP, ATP6, BHMT, CCDC183, CCDC63, CD209, CDA, CHRNA2, CLEC17A, COI, COLEC12, CRIM1, CRYL1, CUBN, CYTB, DPEP1, ECE1, ECE2, FABP6, FAM78A, FIBCD1.L, FOLH1, FSCN1, GGT1, GIMAP4, GLD, GUCY2G, KLHL28, LASP, LTV1, MRC1, MTMR14, MUC2, MYOG, ND1, ND2, ND4, ND5, ND6, NEFH, NEFM, NEK2, NIT2, NKB-1, NUSAP1, ODAD3, ODAD4, ORCT, PDE1A, PDE1B, PDE1C, PM20D2, POU3F3A, REG2, RGS22, RRBP1, SEC13, SERP2, SLC16A3, SLC20A1B, SLC22A13, SLC22A5, SLC23A1, SLC39A6, SLC5A12, SLC5A8, SLC6A5, SLC6A6, SLC6A7, SLC6A9, SLCO5A1, SLMAP, STBD1, STMN1, STRC, SYCP3, TSSK2, TSSK4, XNP-1, XPNPEP2 (PMID 29505984)

The compound results in increased expression of mRNA:
- C1QL3, CHIA, COL8A1, CPN, EVX1, FIB, FUBP1, FUS, HGV2, HMCN1, PCLO, PMP22, RAPH1, SAMD1, SRSF10, TAGLN2, TTN, WASHC3 (PMID 29505984)

The compound affects the expression of mRNA:
- CAZ, HSPA12A (PMID 29505984)

Compound: Glyphosate (MeSH D000097797)
